Organism: Mammalia
Source: CORUM
Purification: affinity technologies; cosedimentation
Reference: PMID 27792302

Subunits (2):
- STEAP1: Six transmembrane epithelial antigen of the prostate 1 
- STEAP2: Metalloreductase STEAP2

Complex: STEAP1-STEAP2 complex
Functions: endocytosis; iron ion homeostasis
